Ortholog: E3 ubiquitin-protein ligase UBR1
KEGG ortholog K10625
Symbol: UBR1
EC: 2.3.2.27

Diseases:
- Johanson-Blizzard syndrome (H00571)

Functional classification:
- KEGG Orthology (KO) > Brite Hierarchies > Protein families: genetic information processing > Ubiquitin system
- Enzymes > 2. Transferases > 2.3  Acyltransferases > 2.3.2  Aminoacyltransferases > 2.3.2.27  RING-type E3 ubiquitin transferase
- Ubiquitin system > Ubiquitin ligases (E3) > Single Ring-finger type E3 > UBR box proteins

Genes in model organisms:
- Homo sapiens (human): UBR1
- Mus musculus (house mouse): Ubr1
- Saccharomyces cerevisiae (budding yeast): UBR1
- Rattus norvegicus (rat): Ubr1
- Danio rerio (zebrafish): ubr1
- Schizosaccharomyces pombe (fission yeast): ubr1, ubr11

References:
- Zenker M et al. Deficiency of UBR1, a ubiquitin ligase of the N-end rule pathway, causes pancreatic dysfunction, malformations and mental retardation (Johanson-Blizzard syndrome). Nat Genet 37:1345-50 (2005) doi:10.1038/ng1681
